GPR135 (G protein-coupled receptor 135)
Signalling relations curated in SPIKE. Organism: Homo sapiens.

- Interacts with: TPD52L1 (IP) [PMID 16169070]; MAGED1 (IP) [PMID 16713569]